Pathway figure: Network of gut microbiota-metabolites-targets-signaling pathways (GM-M-T-SP)
Paper: Role of gut microbiota metabolites against vein graft restenosis: insights from network pharmacology, molecular docking and molecular dynamic simulation. Zi’ang Li, et al. BMC Med Genomics. 2026;19(NA). PMC12821893, F7
Candidate Homo sapiens genes, from OCR of the figure and alias matching: TNF, PPARG, PTGS2, RELA, TLR9, NFKB1, NOS3, JUN, VEGFA, CASP1, AKT1, GSK3B, EGFR, CDK6

Caption: The network of gut microbiota-metabolites-targets-signaling pathways (GM-M-T-SP). In this network, the gut microbiota were depicted in blue, metabolites were represented in green, targets were illustrated in red, and signal pathways were highlighted in yellow
